Enzyme: PIK3CG
Organism: Homo sapiens
Modification: phosphorylation
Protein name: Phosphatidylinositol 4,5-bisphosphate 3-kinase catalytic subunit gamma isoform

Substrates and sites (the sources may list a subunit or partner of the modifying enzyme):
- PIK3CG: Ser1101 [HPRD, KEA, PhosphoSite, phosphoELM; PMID 12502714]
- SET: Ser9 [PhosphoSite]; Ser93 [PhosphoSite]
- SRC: Ser39 [PhosphoSite, REACH, SIGNOR; PMID 27169346]; Ser70 [PhosphoSite, REACH, SIGNOR; PMID 27169346]
- TPM2: Ser61 [HPRD, KEA, PhosphoSite, SIGNOR; PMID 16094730]